Kinetic measurements of one enzymatic reaction
Escherichia coli: diaminopimelate decarboxylase (EC 4.1.1.20), lysA (P00861). Source: Cocrystal structures of diaminopimelate decarboxylase: mechanism, evolution, and inhibition of an antibiotic resistance accessory factor (PMID 12429091).
  forward direction; cofactor Pyridoxal phosphate
Methanocaldococcus jannaschii: diaminopimelate decarboxylase (EC 4.1.1.20), lysA (Q58497). Source: Cocrystal structures of diaminopimelate decarboxylase: mechanism, evolution, and inhibition of an antibiotic resistance accessory factor (PMID 12429091).
  forward direction; cofactor Pyridoxal phosphate; rate law Michaelis-Menten; recombinant; pH 8; Km(meso-2,6-Diaminoheptanedioate) 0.000588 ± 1.2e-05 M, concentration(Pyridoxal phosphate) 1.5e-05 M, Vmax 4.5e-05 ± 6.667e-06 katal g^-1
  forward direction; inhibited by Azelaic acid; cofactor Pyridoxal phosphate; rate law Competitive inhibition; recombinant; pH 8; concentration(Pyridoxal phosphate) 1.5e-05 M, Ki(Azelaic acid) 8.93e-05 ± 1.5e-05 M
  forward direction; inhibited by Adipate; cofactor Pyridoxal phosphate; rate law Inhibition; recombinant; pH 8; concentration(Pyridoxal phosphate) 1.5e-05 M, Ki(Adipate) 0.0001333 ± 4e-06 M
  forward direction; inhibited by Hexanoate; cofactor Pyridoxal phosphate; rate law Inhibition; recombinant; pH 8; concentration(Pyridoxal phosphate) 1.5e-05 M, Ki(Hexanoate) 0.000212 ± 3e-06 M
  forward direction; inhibited by Cadaverine; cofactor Pyridoxal phosphate; rate law Inhibition; recombinant; pH 8; Ki(Cadaverine) 4e-06 M, concentration(Pyridoxal phosphate) 1.5e-05 M
  forward direction; inhibited by 1,6-Diaminohexane; cofactor Pyridoxal phosphate; rate law Inhibition; recombinant; pH 8; concentration(Pyridoxal phosphate) 1.5e-05 M, Ki(1,6-Diaminohexane) 2.4e-06 M
  forward direction; inhibited by 1,7-Diaminoheptane; cofactor Pyridoxal phosphate; rate law Inhibition; recombinant; pH 8; Ki(1,7-Diaminoheptane) 2.5e-06 M, concentration(Pyridoxal phosphate) 1.5e-05 M
Staphylococcus aureus: diaminopimelate decarboxylase (EC 4.1.1.20), lysA (Q5HG20). Source: Cocrystal structures of diaminopimelate decarboxylase: mechanism, evolution, and inhibition of an antibiotic resistance accessory factor (PMID 12429091).
  forward direction; cofactor Pyridoxal phosphate
Vibrio vulnificus: diaminopimelate decarboxylase (EC 4.1.1.20), A0A3Q0L347. Source: Phylogenetic diversity and the structural basis of substrate specificity in the beta/alpha- barrel fold basic amino acid decarboxylases (PMID 17626020).
  forward direction; cofactor Pyridoxal phosphate; rate law Michaelis-Menten; recombinant; pH 8, 37 °C; Km(meso-2,6-Diaminoheptanedioate) 0.0025 ± 0.0004 M, kcat 5.9 ± 0.3 s^-1, concentration(Pyridoxal phosphate) 5e-05 M

Reaction: meso-2,6-Diaminoheptanedioate <-> L-Lysine + CO2 (SABIO-RK)
Pathways: Biosynthesis of amino acids; Biosynthesis of secondary metabolites; D-Amino acid metabolism; Lysine biosynthesis; Lysine degradation; Metabolic pathways; Microbial metabolism in diverse environments
KEGG Reaction: R00451